Cytosolic calcium ion concentration elevation (through IP3 receptor) ( VEGF signaling pathway )

Organism: Homo sapiens
Source: INOH (Pathway Commons 12) P208; GO: obsolete positive regulation of cytosolic calcium ion concentration involved in phospholipase C-activating G protein-coupled signaling pathway (GO:0051482)

Evidence (PubMed): 13678960

Steps in order:

Step 1. Binding
IP3 [extrinsic component of cytoplasmic side of plasma membrane] + IP3R [integral component of endoplasmic reticulum membrane] → IP3:IP3R [plasma membrane]
Where:
  IP3 = 1D-myo-inositol 1,4,5-trisphosphate
  IP3R: any of ITPR1, ITPR3
  IP3:IP3R = complex of IP3R, IP3
Evidence (PubMed): 13678960
Leads to: step 2

Step 2. Translocation
calcium ion [endoplasmic reticulum ( inner space )] → calcium ion [extrinsic component of cytoplasmic side of plasma membrane]
Regulated by: IP3R [integral component of endoplasmic reticulum membrane]
Where:
  calcium ion = calcium(II)
Evidence (PubMed): 13678960

Members (2): ITPR1, ITPR3